An enzyme

Reaction:
  peptidyl-4-carboxyglutamate + 2,3-epoxyphylloquinone + H2O = peptidyl-glutamate + CO2 + O2 + phylloquinol

Reactions in KEGG:
  2,3-Epoxymenaquinone + Gla protein + H2O <=> Menaquinol + Gla protein precursor + CO2 + Oxygen (R09991)
  Gla protein + Vitamin K1 epoxide + H2O <=> Gla protein precursor + Phylloquinol + CO2 + Oxygen (R05144)

Substrates:
  peptidyl-4-carboxyglutamate; 2,3-epoxyphylloquinone; H2O

Products:
  peptidyl-glutamate; CO2; O2; phylloquinol

Pathways:
  Ubiquinone and other terpenoid-quinone biosynthesis (map00130)
  Metabolic pathways (map01100)
  Biosynthesis of secondary metabolites (map01110)

The enzyme described above: peptidyl-glutamate 4-carboxylase
EC 4.1.1.90
Class: Lyases > Carbon-carbon lyases > Carboxy-lyases
Systematic name: peptidyl-glutamate 4-carboxylase (2-methyl-3-phytyl-1,4-naphthoquinol-epoxidizing)
Also called: vitamin K-dependent carboxylase; gamma-glutamyl carboxylase; peptidyl-glutamate 4-carboxylase (2-methyl-3-phytyl-1,4-naphthoquinone-epoxidizing)

Comment:
  The enzyme can use various vitamin-K derivatives, including menaquinol, but does not contain iron. The mechanism appears to involve the generation of a strong base by oxygenation of vitamin K. It catalyses the post-translational carboxylation of glutamate residues of several proteins of the blood-clotting system. 9--12 glutamate residues are converted to 4-carboxyglutamate (Gla) in a specific domain of the target protein. The 4-pro-S hydrogen of the glutamate residue is removed [5] and there is an inversion of stereochemistry at this position [6].

Orthologs:
  vitamin K-dependent gamma-carboxylase (GGCX, K10106): human GGCX

History:
  EC 4.1.1.90 created 2009, modified 2011

References:
  Dowd P et al. Vitamin K and energy transduction: a base strength amplification mechanism. Science 269:1684-91 (1995) PMID:7569894
  Furie B et al. Vitamin K-dependent biosynthesis of gamma-carboxyglutamic acid. Blood 93:1798-808 (1999) PMID:10068650
  Rishavy MA et al. Bronsted analysis reveals Lys218 as the carboxylase active site base that deprotonates vitamin K hydroquinone to initiate vitamin K-dependent protein carboxylation. Biochemistry 45:13239-48 (2006) PMID:17073445
  Silva PJ and Ramos MJ. Reaction mechanism of the vitamin K-dependent glutamate carboxylase: a computational study. J Phys Chem B 111:12883-7 (2007) PMID:17935315
  Decottignies-Le Marechal P et al. The stereochemistry of hydrogen abstraction in vitamin K-dependent carboxylation. J Biol Chem 259:15010-2 (1984) PMID:6150930
  Dubois J et al. Vitamin K dependent carboxylation: determination of the stereochemical course using 4-fluoroglutamyl-containing substrate. Biochemistry 30:10506-12 (1991) PMID:1931973
  Rishavy MA and Berkner KL. Vitamin K oxygenation, glutamate carboxylation, and processivity: defining the three critical facets of catalysis by the vitamin K-dependent carboxylase. Adv Nutr 3:135-48 (2012) PMID:22516721
